Equation: a 1,2-diacyl-sn-glycero-3-phospho-(1D-myo-inositol) + ATP = a 1,2-diacyl-sn-glycero-3-phospho-(1D-myo-inositol 4-phosphate) + ADP + H(+)
Participants:
- a 1,2-diacyl-sn-glycero-3-phospho-(1D-myo-inositol) [1-phosphatidyl-1D-myo-inositol(1−)]: CHEBI:57880; formula C11H16O13PR2, charge -1; SMILES *C(=O)OC[C@H](COP(=O)([O-])O[C@@H]1[C@H](O)[C@H](O)[C@@H](O)[C@H](O)[C@H]1O)OC(*)=O
- ATP [ATP(4−)]: CHEBI:30616; formula C10H12N5O13P3, charge -4; SMILES Nc1ncnc2c1ncn2[C@@H]1O[C@H](COP(=O)([O-])OP(=O)([O-])OP(=O)([O-])[O-])[C@@H](O)[C@H]1O
- a 1,2-diacyl-sn-glycero-3-phospho-(1D-myo-inositol 4-phosphate) [1-phosphatidyl-1D-myo-inositol 4-phosphate(3−)]: CHEBI:58178; formula C11H15O16P2R2, charge -3; SMILES *C(=O)OC[C@H](COP(=O)([O-])O[C@H]1[C@H](O)[C@@H](O)[C@H](OP(=O)([O-])[O-])[C@@H](O)[C@H]1O)OC(*)=O
- ADP [ADP(3−)]: CHEBI:456216; formula C10H12N5O10P2, charge -3; SMILES Nc1ncnc2c1ncn2[C@@H]1O[C@H](COP(=O)([O-])OP(=O)([O-])[O-])[C@@H](O)[C@H]1O
- H(+) [hydron]: CHEBI:15378; formula H, charge 1; SMILES [H+]
Reaction SMILES (left to right): *C(=O)OC[C@H](COP(=O)([O-])O[C@@H]1[C@H](O)[C@H](O)[C@@H](O)[C@H](O)[C@H]1O)OC(*)=O.NC1=NC=NC2=C1N=CN2[C@@H]1O[C@H](COP(=O)([O-])OP(=O)([O-])OP(=O)([O-])[O-])[C@@H](O)[C@H]1O>>*C(=O)OC[C@]([H])(COP(=O)([O-])O[C@H]1[C@H](O)[C@@H](O)[C@H](OP(=O)([O-])[O-])[C@@H](O)[C@H]1O)OC(*)=O.NC1=NC=NC2=C1N=CN2[C@@H]1O[C@H](COP(=O)([O-])OP(=O)([O-])[O-])[C@@H](O)[C@H]1O.[H+]
Status: approved, chemically balanced.

Enzymes curated in Swiss-Prot (54 proteins, 21 organisms):
- Arabidopsis thaliana (Mouse-ear cress): PI4KG1 (O22199); PI4KG8 (Q0WMZ6); PI4KB2 (Q0WPX9); PI4KG6 (Q8W4R8); PI4KG5 (Q9C671); PI4KA2 (Q9C680); PI4KB1 (Q9FMJ0; experimental; PMID:10026194, PMID:12805633); PI4KG3 (Q9FNF8); PI4KG2 (Q9SGW8); PI4KG7 (Q9SI52; physiological direction left-to-right; experimental; PMID:17880284); PI4KA1 (Q9SXA1; physiological direction left-to-right; experimental; PMID:12805633); PI4KG4 (Q9ZPY9; physiological direction left-to-right; experimental; PMID:17880284)
- Bos taurus (Bovine): PI4KB (O02810; physiological direction left-to-right; experimental; PMID:11526106, PMID:9218477); PI4KA (O02811; by similarity)
- Homo sapiens (Human): PI4KA (P42356; physiological direction left-to-right; experimental; PMID:10101268, PMID:7961848); PI4K2B (Q8TCG2; physiological direction left-to-right; experimental; PMID:11923287, PMID:12324459); PI4K2A (Q9BTU6; experimental; PMID:11279162, PMID:12324459, PMID:20388919, PMID:24675427, PMID:25168678); PI4KB (Q9UBF8; physiological direction left-to-right; experimental; PMID:11277933, PMID:9405935)
- Mus musculus (Mouse): Pi4ka (E9Q3L2; by similarity); Pi4k2a (Q2TBE6; experimental; PMID:19581584); Pi4kb (Q8BKC8; physiological direction left-to-right; by similarity); Pi4k2b (Q8CBQ5; physiological direction left-to-right; by similarity)
- Rattus norvegicus (Rat): Pi4kb (O08561; physiological direction left-to-right; experimental; PMID:8973579); Pi4ka (O08662; experimental; PMID:8662589); Pi4k2b (Q5XIL2; physiological direction left-to-right; by similarity); Pi4k2a (Q99M64; experimental; PMID:11244087)
- Saccharomyces cerevisiae (strain ATCC 204508 / S288c) (Baker's yeast): TOR2 (P32600; experimental; PMID:8846782); STT4 (P37297); PIK1 (P39104; experimental; PMID:8194527, PMID:8248783); LSB6 (P42951; experimental; PMID:12361950, PMID:12523934)
- Callithrix jacchus (White-tufted-ear marmoset) (Simia Jacchus): PI4KB (B0KWC1; physiological direction left-to-right; by similarity)
- Candida albicans (strain SC5314 / ATCC MYA-2876) (Yeast): PIKALPHA (Q9UW20); PIKA (Q9UW24)
- Danio rerio (Zebrafish) (Brachydanio rerio): pi4kb (Q49GP3; physiological direction left-to-right; by similarity); pi4k2b (Q49GP5; physiological direction left-to-right; by similarity); pi4k2a (Q6PE18; by similarity)
- Dictyostelium discoideum (Social amoeba): pikD (P54677)
- Encephalitozoon cuniculi (strain GB-M1) (Microsporidian parasite): STT4 (Q8SQY7)
- Gallus gallus (Chicken): PI4K2B (Q5ZIK0; physiological direction left-to-right; by similarity)
- Oryza sativa subsp. japonica (Rice): PI4KG4 (Q6K881; by similarity)
- Otolemur garnettii (Small-eared galago) (Garnett's greater bushbaby): PI4KB (B4UT09; physiological direction left-to-right; by similarity)
- Papio anubis (Olive baboon): PI4KB (A9X1A0; physiological direction left-to-right; by similarity)
- Plecturocebus moloch (Dusky titi monkey) (Callicebus moloch): PI4KB (B1MTG7; physiological direction left-to-right; by similarity)
- Rhinolophus ferrumequinum (Greater horseshoe bat): PI4KB (B2KI64; physiological direction left-to-right; by similarity)
- Schizosaccharomyces pombe (strain 972 / ATCC 24843) (Fission yeast): pik1 (Q10366); stt4 (Q9USR3); lsb6 (Q9UT42)
- Sorex araneus (Eurasian common shrew) (European shrew): PI4KB (B3EX61; physiological direction left-to-right; by similarity)
- Xenopus laevis (African clawed frog): pi4k2a (Q08B31; by similarity); pi4k2b (Q6DCQ8; physiological direction left-to-right; by similarity); pi4kb (Q6GN16; physiological direction left-to-right; by similarity)
- Xenopus tropicalis (Western clawed frog) (Silurana tropicalis): pi4kb (A4IID4; physiological direction left-to-right; by similarity); pi4k2b (Q28G26; physiological direction left-to-right; by similarity); pi4k2a (Q505I0; by similarity)

Literature: PMID:20388919, PMID:25168678, PMID:24675427, PMID:1322897, PMID:7961848, PMID:11279162, PMID:11277933, PMID:27009356, PMID:10101268, PMID:11244087

Enzyme classification: EC 2.7.1.67, 1-phosphatidylinositol 4-kinase
Gene Ontology function: GO:0004430 1-phosphatidylinositol 4-kinase activity
Cross-references: Reactome R-HSA-1675780.2; Reactome R-HSA-1675813.2; Reactome R-HSA-1675883.2; Reactome R-HSA-1675974.2; Reactome R-HSA-1676185.2; MetaCyc 1-PHOSPHATIDYLINOSITOL-KINASE-RXN; KEGG R03361
Rhea entry RHEA:19877.
